2,2',4,4'-tetrabromodiphenyl ether (part 1 of 3)
Mus musculus, Comparative Toxicogenomics Database, MeSH C511295

2,2',4,4'-tetrabromodiphenyl ether affects the expression of mRNA:
- Aaas, Abca1, Abca2, Abca3, Abca5, Abca6, Abca9, Abcd1, Abcd3, Abce1, Abcg8, Acsl1, Acsl4, Acsl5, Acta2, Actb, Actg1, Adamts7, Adar, Adgre1, Adgrf1, Adora1, Adrm1, Agxt, Aimp2, Akr1e1, Alcam, Aldh3a2, Aldh8a1, Aldoa, Alg1, Alg12, Alg2, Alg3, Alg8, Alg9, Amn1, Anp32e, Anxa2, Anxa5, Ap2m1, Ap2s1, Apcs, Apex1, Aprt, Aqp9, Ar, Arcn1, Arf1, Arfgap3, Arfip1, Arl6ip5, Armcx3, Arpc5l, Asns, Atf4, Atp1a1, Atp5mc1, Atp6v0d1, Atp6v1h, Aurka, Avpr1a, Qtgal, B4galt1, B4galt3, Bag3, Banf1, Bbox1, Bcas2, Bco1, Bcs1l, Bet1, Bhlha15, Bin2, Bmal1, Bmp8b, Bola2, Brf2, Bst2, Btg2, Bub3, Bud31, Bysl, Bzw2, C1galt1c1, C1qbp, Cad, Cadm4, Calr, Camk2b, Canx, Cat, Cav2, Ccar1, Ccdc12, Ccdc171, Ccdc85b, Ccl2, Ccl5, Ccn4, Ccna2, Cct2, Cct3, Cct5, Cct6a, Cct7, Cct8, Cd2bp2, Cd63, Cd9, Cda, Cdc25a, Cdc5l, Cdk2ap2, Cdk4, Cdkn1a, Cebpb, Cep152, Cetn2, Cgref1, Chac1, Chchd4, Chka, Chmp4b, Cish, Cks1b, Cldn14, Clec4f, Clns1a, Clp1, Clta, Cltc, Clu, Cmpk2, Cnot6, Cnot9, Cnp, Cog2, Copb1, Copb2, Cope, Cops5, Corin, Cox17, Cpe, Cpsf1, Cpsf2, Cpsf3, Creb3l2, Creld2 (PMID 30294300)
- Crnkl1, Crot, Csf1r, Cstf3, Ctps1, Ctse, Cwc22, Cxcl10, Cxcl11, Cxcl14, Cxcl2, Cxcl9, Cxxc1, Cyb561, Cybb, CYP2C8, Dab1, Dad1, Dapk3, Dcps, Dctn1, Ddit3, Ddit4, Ddost, Ddx18, Ddx21, Ddx60, Dguok, Dhcr24, Dhcr7, Dhps, Dhx15, Dhx16, Dhx38, Dhx58, Dio1, Dis3, Dnaja4, Dnajb11, Dnajb9, Dnajc19, Dnajc3, Dnm1l, Dohh, Dolk, Dop1a, Dpagt1, Dpm2, Dpm3, Dtx4, Edem2, Edem3, Edf1, Eef1b2, Eef1d, Eef1e1, Eef1g, Eftud2, Egfr, Ehd4, Eif1ax, Eif1b, Eif2ak3, Eif2b1, Eif2b2, Eif2b3, Eif2b4, Eif2b5, Eif2s1, Eif2s2, Eif3a, Eif3b, Eif3d, Eif3e, Eif3f, Eif3g, Eif3h, Eif3i, Eif3k, Eif4a1, Eif4a3, Eif4e, Eif4e3, Eif4ebp1, Eif4h, Eif5a, Eif5b, Eif6, Elavl1, Elovl3, Elovl6, Epcam, Ephx2, Ercc1, Ercc8, Ergic3, Erh, Etf1, Exosc1, Exosc10, Exosc2, Exosc3, Exosc4, Exosc7, Exosc8, Exosc9, F8, Fads1, Fads2, Fam124a, Fam171b, Tent5a, Sack1a, Farp1, Farsa, Fau, Fbl, Fbxo4, Fbxo6, Fbxw5, Fdft1, Fdps, Fdxr, Fen1, Fgl2, Fkbp14, Fmnl2, Fndc3b, Foxq1, Fus, Fxn, Fyb1, G0s2, G3bp1, Gadd45g, Gale, Gapdh, Gbf1, Gclm, Gemin7, Gfer, Gfpt1, Gga2, Glis3, Glo1, Glrx, Gmppa, Gmppb, Gmpr2, Gnai1 (PMID 30294300)
- Gnas, Gnl3, Gnmt, Gnpnat1, Golt1b, Gosr2, Gpatch4, Gpx4, Grwd1, Gspt1, Gspt2, Gsta5, Gstk1, Gstp1, Gtf2a2, Gtf2b, Gtf2f1, Gtf2f2, Gtf2h3, Gtf2h5, Gtf3c5, Guk1, H2aj, H2ax, Hacl1, Hapln4, HBE1, HBG2, Hdac2, Hddc2, Herc6, Hid1, Hmbs, Hmgcr, Hnrnpa0, Hnrnpa2b1, Hnrnpc, Hnrnpf, Hnrnph1, Hnrnph2, Hnrnpk, Hnrnpr, Hsd17b11, Hsp90aa1, Hsp90ab1, Hsp90b1, Hspa5, Hspb1, Hspd1, Hspe1, Hyou1, Iars1, Ica1, Icam1, Idh1, Idh2, Ifi27, Ifi35, Ifih1, Ifit1, Ifit3, Ifitm2, Ifitm3, Ifrd1, Igf2, Igfbp1, Il1r1, Imp3, Imp4, Impdh2, Insig1, Insig2, Irf7, Isg15, Isg20, Isoc1, Isy1, Itpa, Jund, Kars1, Kcna2, Kdelr2, Kdr, Khsrp, 6430548M08Rik, Kif13a, Kifc3, Klf1, Kpnb1, Krt18, Lcn2, Ldha, Ldhd, Lgals3bp, Lgmn, Lipe, Lmna, Lpar6, Lrg1, Lrrc59, Lrtm1, Lsm1, Lsm2, Lsm3, Lsm4, Lsm5, Lsm7, Ly6d, Ly6e, Lysmd2, Magoh, Magohb, Manf, Map2k3, Marco, Mcfd2, Mcm2, Mcm6, Mgat2, Miip, Mir425, Mlec, Mlycd, Mme, Mogs, Mpg, Mphosph10, Mpi, Mrap, Mrap2, Mrc1, Mrpl13, Mrpl40, Mrps18b, Mrto4, Mthfd2, Mthfr, Mtx1, Mvk, Mvp, Mx2, Myc, Naa38, Napa, Ncbp1, Ncbp2, Ndufab1, Nedd4, Nfil3, Nfkbib (PMID 30294300)
- Nhp2, Nid1, Nip7, Nlrc5, Nme1, Nol12, Nolc1, Nop14, Nop16, Nop2, Nop56, Npas2, Npc1, Npm1, Nr0b2, Nr1h4, Nr1i2, Nr3c2, Nrep, Nt5c, Nt5e, Nucb2, Nudt12, Nudt21, Nudt9, Nuggc, Nup107, Nup205, Nup210, Nup35, Nup37, Nup42, Nup50, Nup85, Nup93, Odc1, Ogfr, Optn, Orc2, Osbpl3, Osmr, P2ry4, P3h1, Pa2g4, Pabpc4, Pabpn1, Paip1, Pam16, Paox, Parn, Parp12, Parp14, Parp9, Pcbp1, Pcf11, Pctp, Pdap1, Pde6h, Pdia3, Pdia5, Pdia6, Pecr, Pes1, Pex1, Pex11a, Pex13, Pex16, Pex19, Pex26, Pex7, Pfdn1, Pfdn2, Pfdn4, Pfdn6, Pfkm, Pfkp, Pgm1, Pgm3, Phax, Phb1, Phb2, Phf5a, Piga, Pigf, Pigu, Pigw, Pipox, Plet1, Plrg1, Pls1, Pno1, Pnp, Pnpla8, Pnpt1, Pnrc1, Polb, Pold2, Pold3, Pole4, Poll, Polr1c, Polr1d, Polr1e, Polr1h, Polr2a, Polr2b, Polr2c, Polr2d, Polr2e, Polr2f, Polr2g, Polr2h, Polr2i, Polr2j, Polr2k, Polr2l, Polr3c, Polr3d, Polr3h, Polr3k, Pop4, Ppan, Ppia, Ppie, Ppil1, Ppp1r14b, Ppp1r15a, Ppp2ca, Ppp2r1a, Ppp2r2a, Pprc1, Pqbp1, Prdx4, Preb, Prim1, Prkca, Prkcsh, Prmt3, Prmt5, Prpf19, Prpf3, Prpf31, Prpf38a, Prxl2b, Psat1, Psma1, Psma2, Psma3, Psma5, Psma6 (PMID 30294300)
- Psma7, Psmb1, Psmb10, Psmb2, Psmb3, Psmb4, Psmb6, Psmb8, Psmb9, Psmc2, Psmc3, Psmc4, Psmc5, Psmc6, Psmd1, Psmd10, Psmd12, Psmd13, Psmd14, Psmd2, Psmd3, Psmd4, Psmd6, Psmd7, Psmd8, Psmg1, Psph, Ptbp1, Ptges3, Ptpn1, Ptpn2, Ptprb, Puf60, Pus1, Pwp1, Pxmp2, Pycr2, Rab2a, Rabepk, Rad52, Rae1, Ran, Ranbp1, Ranbp2, Rbck1, Rbm22, Rbm8a, Rbp2, Rbx1, Rer1, Retsat, Rfc2, Rfc3, Rfc4, Rgs3, Rigi, Rmrp, Rnps1, Rpa2, Rpl10, Rpl10a, Rpl11, Rpl12, Rpl13, Rpl14, Rpl15, Rpl17, Rpl18, Rpl18a, Rpl19, Rpl21, Rpl22, Rpl22l1, Rpl23, Rpl24, Rpl26, Rpl27, Rpl27a, Rpl28, Rpl29, Rpl3, Rpl31, Rpl32, Rpl34, Rpl35, Rpl35a, Rpl36, Rpl36a, Rpl36al, Rpl37, Rpl37a, Rpl38, Rpl39, Rpl41, Rpl5, Rpl6, Rpl7, Rpl7a, Rpl8, Rpl9, Rplp0, Rplp1, Rplp2, Rpn1, Rpn2, Rps10, Rps11, Rps12, Rps13, Rps14, Rps15, Rps15a, Rps16, Rps17, Rps18, Rps19, Rps2, Rps20, Rps21, Rps23, Rps24, Rps25, Rps26, Rps27, Rps27a, Rps27l, Rps28, Rps29, Rps3, Rps4x, Rps5, Rps6, Rps6ka3, Rps7, Rps8, Rps9, Rpsa, Rrp12, Rrp9, Rsad2, Rsl1d1, Rsl24d1, Ruvbl2, S100a10, S100a11, Sac3d1, Samd9l, Sart1, Scand1, Scara5, Sdad1 (PMID 30294300)
- Sdcbp, Sdf2l1, Sdsl, Sec11a, Sec11c, Sec13, Sec22b, Sec23b, Sec24d, Sec61a1, Sec61a2, Sec61b, Sec61g, Seh1l, Selp, Sema3e, Sema5b, Sema6b, Serbp1, Serp1, Serpina6, Serpina7, SERPINB1, Serpinh1, Set, Sf3a1, Sf3a2, Sf3a3, Sf3b3, Sf3b4, Sf3b5, Shc1, Slc13a2, Slc16a5, Slc17a8, Slc17a9, Slc19a1, Slc67a1, Slc23a2, Slc25a12, Slc25a3, Slc26a4, Slc29a1, Slc30a5, Slc35c1, Slc37a1, Slc37a4, Slc39a10, Slc41a2, Smn1, Smndc1, Smpd3, Smyd5, Snapc5, Snrnp27, Snrnp40, Snrpa, Snrpa1, Snrpb, Snrpb2, Snrpc, Snrpd1, Snrpd2, Snrpd3, Snrpe, Snrpf, Snrpg, Snupn, Soat2, Socs3, Sod1, Spcs1, Spcs2, Spcs3, Spp1, Srm, Srp14, Srp19, Srp68, Srp72, Srp9, Srpra, Srprb, Srsf1, Srsf10, Srsf2, Srsf3, Srsf6, Srsf7, Srsf9, Srxn1, Ssb, Ssbp1, Ssr1, Ssr2, Ssr3, Ssr4, St14, St3gal1, St6gal1, Stat1, Stat3, Stt3a, Stx3, Stx7, Sugp1, Sult1b1, Sumf2, Syf2, Syncrip, Syne1, Taf10, Taf12, Taf13, Taf1c, Tap1, Tarbp2, Tardbp, Tars1, Tbca, Tbcb, Tbcc, Tbce, Tbrg4, Eloa, Tes, Tfcp2l1, Tfdp1, Timm13, Timm17a, Timm17b, Timm22, Timm50, Timm8b, Tmed10, Tmed2, Tmed3, Tmed9, Tmem125, Tmem238, Tnfrsf12a, Tomm20, Tomm22, Tomm5, Tox2, Tpd52, Tpgs1, Tpm1, Tra2a, Tra2b (PMID 30294300)
- Tram1, Trim14, Tsg101, Tsku, Tspan8, Tspyl2, Tssc4, Tuba1a, Tuba1b, Tuba1c, Tuba4a, Tubb4b, Tubb6, Tufm, Txnl4a, U2af1, U2af2, Uba2, Uba52, Ube2e1, Ube2l3, Ube2l6, Ufm1, Ung, Upf2, Upf3a, Upf3b, Uso1, Usp1, Usp18, Usp2, Vamp4, Vbp1, Vldlr, Vps28, Vps45, Vsig4, Wars1, Wdr74, Wdr77, Wfs1, Xab2, Xaf1, Xbp1, Xpo1, Ybx3, Yif1a, Yipf6, Ykt6, Ywhab, Ywhaq, Ywhaz, Zbp1, Zbtb17, Zfp36, ZNF25, Zw10, Zwint (PMID 30294300)
- Afg2a, Antxr1, B3gnt2, Chtf8, Cr1l, Ctsll3, Dut, Gatad1, Hbp1, Hsf1, Lin52, Map6, Med27, Msh2, Mt1, Ndufaf4, Noc4l, Pacc1, Plekhh1, Plxna2, Sdhaf2, Sema4f, Slc1a1, Smcr8, Stat2, Thoc1, Tmem41a, Toe1 (PMID 24680724)
- Sox9 (PMID 30561715)

2,2',4,4'-tetrabromodiphenyl ether results in increased expression of mRNA:
- Abcb11, Agrp, Cacna1g, Cacna1h, Cacna1i, Ghsr, Insr, Kcnq2, Kcnq3, Kcnq5, Kiss1, Lepr, Slc51b, Trpc5 (PMID 29112739)
- Abcd2, Akr1d1, Amacr, Cyp27a1, Cyp46a1, Cyp7a1, Cyp8b1, Gdpd3, Hao2, Hsd17b4, Slc27a2, Slc27a5 (PMID 30294300)
- Cebpa, Cebpb, Fabp4, G6pc1, Lep, Pparg, Slc2a4 (PMID 24559133)
- Psma6, Psmb5, Psmb6, Psmb7, Psmc5, Psmd11 (PMID 25639565)
- Bax, Casp3, Casp8, Casp9, Tnfrsf1a (PMID 25462306)
- Cd36, Cpt1a, Dgat2, Ppara (PMID 29523931)
- Dio2, Gh, Tshb (PMID 27420076)
- Ugt1a1, Ugt1a7c, Ugt2b5 (PMID 17964624)
- Cyp2b10, Cyp3a11 (PMID 17324954)
- Il6, Tnf (PMID 38407484)
- Ahr (PMID 38040069)
- Hsd3b1 (PMID 26794138)

2,2',4,4'-tetrabromodiphenyl ether results in decreased expression of mRNA:
- Acaa2, Acadvl, Acat1, Adh7, Angptl4, Cpt1a, Cpt1b, Cyp2u1, Cyp4a10, Cyp4a12a, Cyp4a12b, Cyp4a14, Cyp4a31, Cyp4a32, Eci2, Fabp2, Fads2, Hadha, Hadhb, Plin2, Plin5, Ppara (PMID 38040069)
- Apoa4, Fabp4, Fabp5, Fgl1, Hmgcs1, Idi1, Lpl, Mt1, Mt2, Mt4, Mvd, Orm1, Orm2, Orm3, Plscr1, Prelid2, Saa1, Saa2, Saa3, Sqle (PMID 30294300)
- Cartpt, Cd36, Esr1, Ghsr, Npy (PMID 29112739)
- G6pdx, Il12a, Il2, Il4 (PMID 33078840)
- Abcb1a, Slc16a2, Ttr (PMID 17964624)
- Cyp11a1 (PMID 22867812)
- Dio1 (PMID 27420076)

2,2',4,4'-tetrabromodiphenyl ether results in increased expression of protein:
- Atf4, Bax, Ddit3, Map3k5, Ppp1r15a, Traf2 (PMID 25639565)
- Alpl, Gpt (PMID 38040069)
- Il1b, Tnf (PMID 37357614)
- Bak1 (PMID 38407484)
- Cd36 (PMID 30294300)

2,2',4,4'-tetrabromodiphenyl ether results in decreased expression of protein:
- Cd36, Ppara (PMID 38040069)
- Gria1, Grin2b (PMID 17589592)
- Bcl2 (PMID 25639565)
- Il10 (PMID 37357614)

2,2',4,4'-tetrabromodiphenyl ether results in increased phosphorylation of protein:
- Eif2ak3, Eif2s1, Ern1 (PMID 25639565)
- Rps6kb1 (PMID 29264491)

2,2',4,4'-tetrabromodiphenyl ether affects the expression of protein:
- Camk2d, Dnm1, Tuba4a (PMID 24680724)

2,2',4,4'-tetrabromodiphenyl ether affects the expression of:
- Nanog, Pou5f1, Sox2 (PMID 34547414)

2,2',4,4'-tetrabromodiphenyl ether results in increased activity of protein:
- Nr1h4 (PMID 29112739)
- Nr1i2 (PMID 17324954)
- Nr1i3 (PMID 17964624)

2,2',4,4'-tetrabromodiphenyl ether results in increased cleavage of protein:
- Casp3 (PMID 25462306)
- Casp9 (PMID 38407484)

2,2',4,4'-tetrabromodiphenyl ether results in decreased expression of protein modified form:
- Camk2a (PMID 17589592)

2,2',4,4'-tetrabromodiphenyl ether metabolite results in increased activity of protein:
- Casp3 (PMID 23564643)

2,2',4,4'-tetrabromodiphenyl ether results in increased secretion of protein:
- Igf1 (PMID 29264491)

2,2',4,4'-tetrabromodiphenyl ether results in decreased methylation of promoter:
- Pparg (PMID 24559133)

2,2',4,4'-tetrabromodiphenyl ether results in decreased expression of protein alternative form:
- Rps6kb1 (PMID 29264491)

2,2',4,4'-tetrabromodiphenyl ether results in decreased expression of mRNA alternative form:
- Tshb (PMID 27420076)

Interactions in context:
- ESR1 gene mutant form inhibits the reaction [2,2',4,4'-tetrabromodiphenyl ether results in increased expression of ABCB11 mRNA] (PMID 29112739)
- [Flame Retardants results in increased abundance of 2,2',4,4'-tetrabromodiphenyl ether] which results in increased expression of ABCC5 mRNA (PMID 38995820)
- [Flame Retardants results in increased abundance of 2,2',4,4'-tetrabromodiphenyl ether] which results in decreased expression of ABCG2 mRNA (PMID 38995820)
- [Flame Retardants results in increased abundance of 2,2',4,4'-tetrabromodiphenyl ether] which results in decreased expression of ACACA mRNA (PMID 38995820)
- [Flame Retardants results in increased abundance of 2,2',4,4'-tetrabromodiphenyl ether] which results in decreased expression of ACKR3 mRNA (PMID 38995820)
- [Flame Retardants results in increased abundance of 2,2',4,4'-tetrabromodiphenyl ether] which results in increased expression of ACOT13 mRNA (PMID 38995820)
- [Flame Retardants results in increased abundance of 2,2',4,4'-tetrabromodiphenyl ether] which results in increased expression of ACOX1 mRNA (PMID 38995820)
- [Flame Retardants results in increased abundance of 2,2',4,4'-tetrabromodiphenyl ether] which results in increased expression of ADH5 mRNA (PMID 38995820)
- [Flame Retardants results in increased abundance of 2,2',4,4'-tetrabromodiphenyl ether] which results in increased expression of ADI1 mRNA (PMID 38995820)
- ESR1 gene mutant form inhibits the reaction [2,2',4,4'-tetrabromodiphenyl ether results in increased expression of AGRP mRNA] (PMID 29112739)
- [Flame Retardants results in increased abundance of 2,2',4,4'-tetrabromodiphenyl ether] which results in increased expression of AHCYL2 mRNA (PMID 38995820)
- 2,2',4,4'-tetrabromodiphenyl ether inhibits the reaction [Tetrachlorodibenzodioxin results in increased activity of AHR protein] (PMID 16601081)
- [Flame Retardants results in increased abundance of 2,2',4,4'-tetrabromodiphenyl ether] which results in increased expression of AKIRIN2 mRNA (PMID 38995820)
- [Flame Retardants results in increased abundance of 2,2',4,4'-tetrabromodiphenyl ether] which results in increased expression of ALS2 mRNA (PMID 38995820)
- [Flame Retardants results in increased abundance of 2,2',4,4'-tetrabromodiphenyl ether] which results in decreased expression of ANGPTL4 mRNA (PMID 38995820)
- [Flame Retardants results in increased abundance of 2,2',4,4'-tetrabromodiphenyl ether] which results in increased expression of ANKHD1 mRNA (PMID 38995820)
- [Flame Retardants results in increased abundance of 2,2',4,4'-tetrabromodiphenyl ether] which results in increased expression of AP3S2 mRNA (PMID 38995820)
- [Flame Retardants results in increased abundance of 2,2',4,4'-tetrabromodiphenyl ether] which results in decreased expression of APCDD1 mRNA (PMID 38995820)
- [Flame Retardants results in increased abundance of 2,2',4,4'-tetrabromodiphenyl ether] which results in increased expression of ARFGEF2 mRNA (PMID 38995820)
- [Flame Retardants results in increased abundance of 2,2',4,4'-tetrabromodiphenyl ether] which results in increased expression of ARHGAP12 mRNA (PMID 38995820)
- [Flame Retardants results in increased abundance of 2,2',4,4'-tetrabromodiphenyl ether] which results in decreased expression of ARHGAP28 mRNA (PMID 38995820)
- [Flame Retardants results in increased abundance of 2,2',4,4'-tetrabromodiphenyl ether] which results in increased expression of ARL2 mRNA (PMID 38995820)
- [Flame Retardants results in increased abundance of 2,2',4,4'-tetrabromodiphenyl ether] which results in increased expression of ARL5B mRNA (PMID 38995820)
- [Flame Retardants results in increased abundance of 2,2',4,4'-tetrabromodiphenyl ether] which results in increased expression of ARL8B mRNA (PMID 38995820)
- [Flame Retardants results in increased abundance of 2,2',4,4'-tetrabromodiphenyl ether] which results in decreased expression of ARNT2 mRNA (PMID 38995820)
- [Flame Retardants results in increased abundance of 2,2',4,4'-tetrabromodiphenyl ether] which results in decreased expression of ARNTL mRNA (PMID 38995820)
- [Flame Retardants results in increased abundance of 2,2',4,4'-tetrabromodiphenyl ether] which results in increased expression of ASXL2 mRNA (PMID 38995820)
- [2,2',4,4'-tetrabromodiphenyl ether co-treated with Ceruletide] results in increased expression of ATF4 protein (PMID 38407484)
- epoxomicin inhibits the reaction [troxerutin inhibits the reaction [2,2',4,4'-tetrabromodiphenyl ether results in increased phosphorylation of ATF4 protein]] (PMID 25639565)
- troxerutin inhibits the reaction [2,2',4,4'-tetrabromodiphenyl ether results in increased expression of ATF4 protein] (PMID 25639565)
- [Flame Retardants results in increased abundance of 2,2',4,4'-tetrabromodiphenyl ether] which results in increased expression of ATM mRNA (PMID 38995820)
- [Flame Retardants results in increased abundance of 2,2',4,4'-tetrabromodiphenyl ether] which results in decreased expression of ATOH8 mRNA (PMID 38995820)
- [Flame Retardants results in increased abundance of 2,2',4,4'-tetrabromodiphenyl ether] which results in increased expression of ATP6AP1 mRNA (PMID 38995820)
- [Flame Retardants results in increased abundance of 2,2',4,4'-tetrabromodiphenyl ether] which results in increased expression of ATP6AP2 mRNA (PMID 38995820)
- [Flame Retardants results in increased abundance of 2,2',4,4'-tetrabromodiphenyl ether] which results in increased expression of ATP6V0D1 mRNA (PMID 38995820)
- [Flame Retardants results in increased abundance of 2,2',4,4'-tetrabromodiphenyl ether] which results in increased expression of ATP6V0E mRNA (PMID 38995820)
- [Flame Retardants results in increased abundance of 2,2',4,4'-tetrabromodiphenyl ether] which results in increased expression of ATP6V1A mRNA (PMID 38995820)
- [Flame Retardants results in increased abundance of 2,2',4,4'-tetrabromodiphenyl ether] which results in increased expression of ATP6V1B2 mRNA (PMID 38995820)
- [Flame Retardants results in increased abundance of 2,2',4,4'-tetrabromodiphenyl ether] which results in increased expression of ATP6V1C1 mRNA (PMID 38995820)
- [Flame Retardants results in increased abundance of 2,2',4,4'-tetrabromodiphenyl ether] which results in increased expression of ATP6V1D mRNA (PMID 38995820)
- [Flame Retardants results in increased abundance of 2,2',4,4'-tetrabromodiphenyl ether] which results in increased expression of ATP6V1E1 mRNA (PMID 38995820)
- [Flame Retardants results in increased abundance of 2,2',4,4'-tetrabromodiphenyl ether] which results in increased expression of ATP6V1F mRNA (PMID 38995820)
- [Flame Retardants results in increased abundance of 2,2',4,4'-tetrabromodiphenyl ether] which results in increased expression of AVL9 mRNA (PMID 38995820)
- epoxomicin inhibits the reaction [troxerutin inhibits the reaction [2,2',4,4'-tetrabromodiphenyl ether results in increased expression of BAX protein]] (PMID 25639565)
- troxerutin inhibits the reaction [2,2',4,4'-tetrabromodiphenyl ether results in increased expression of BAX protein] (PMID 25639565)
- epoxomicin inhibits the reaction [troxerutin inhibits the reaction [2,2',4,4'-tetrabromodiphenyl ether results in decreased expression of BCL2 protein]] (PMID 25639565)
- troxerutin inhibits the reaction [2,2',4,4'-tetrabromodiphenyl ether results in decreased expression of BCL2 protein] (PMID 25639565)
- [Flame Retardants results in increased abundance of 2,2',4,4'-tetrabromodiphenyl ether] which results in decreased expression of BDNF mRNA (PMID 38995820)
- [Flame Retardants results in increased abundance of 2,2',4,4'-tetrabromodiphenyl ether] which results in increased expression of BMP2K mRNA (PMID 38995820)
- [Flame Retardants results in increased abundance of 2,2',4,4'-tetrabromodiphenyl ether] which results in increased expression of BRI3 mRNA (PMID 38995820)
- [Flame Retardants results in increased abundance of 2,2',4,4'-tetrabromodiphenyl ether] which results in decreased expression of C1QTNF1 mRNA (PMID 38995820)
- ESR1 gene mutant form inhibits the reaction [2,2',4,4'-tetrabromodiphenyl ether results in increased expression of CACNA1G mRNA] (PMID 29112739)
- ESR1 gene mutant form inhibits the reaction [2,2',4,4'-tetrabromodiphenyl ether results in increased expression of CACNA1H mRNA] (PMID 29112739)
- ESR1 gene mutant form inhibits the reaction [2,2',4,4'-tetrabromodiphenyl ether results in increased expression of CACNA1I mRNA] (PMID 29112739)
- [Flame Retardants results in increased abundance of 2,2',4,4'-tetrabromodiphenyl ether] which results in decreased expression of CALU mRNA (PMID 38995820)
- [Flame Retardants results in increased abundance of 2,2',4,4'-tetrabromodiphenyl ether] which results in increased expression of CAMK2D mRNA (PMID 38995820)
- ESR1 gene mutant form inhibits the reaction [2,2',4,4'-tetrabromodiphenyl ether results in decreased expression of CARTPT mRNA] (PMID 29112739)
- 2,2',4,4'-tetrabromodiphenyl ether results in increased cleavage of and results in increased activity of CASP3 protein (PMID 25639565)
- epoxomicin inhibits the reaction [troxerutin inhibits the reaction [2,2',4,4'-tetrabromodiphenyl ether results in increased cleavage of and results in increased activity of CASP3 protein]] (PMID 25639565)
- GCLM protein affects the reaction [2,2',4,4'-tetrabromodiphenyl ether results in increased cleavage of CASP3 protein] (PMID 25797475)
- troxerutin inhibits the reaction [2,2',4,4'-tetrabromodiphenyl ether results in increased cleavage of and results in increased activity of CASP3 protein] (PMID 25639565)
- [Flame Retardants results in increased abundance of 2,2',4,4'-tetrabromodiphenyl ether] which results in decreased expression of CAVIN1 mRNA (PMID 38995820)
- [Flame Retardants results in increased abundance of 2,2',4,4'-tetrabromodiphenyl ether] which results in increased expression of CCDC181 mRNA (PMID 38995820)
- [Flame Retardants results in increased abundance of 2,2',4,4'-tetrabromodiphenyl ether] which results in decreased expression of CCDC80 mRNA (PMID 38995820)
- [Flame Retardants results in increased abundance of 2,2',4,4'-tetrabromodiphenyl ether] which results in increased expression of CCDC93 mRNA (PMID 38995820)
- [Flame Retardants results in increased abundance of 2,2',4,4'-tetrabromodiphenyl ether] which results in decreased expression of CCDC9B mRNA (PMID 38995820)
- [Dietary Fats co-treated with 2,2',4,4'-tetrabromodiphenyl ether] results in increased expression of CCL2 mRNA (PMID 29523931)
- [Flame Retardants results in increased abundance of 2,2',4,4'-tetrabromodiphenyl ether] which results in increased expression of CCL9 mRNA (PMID 38995820)
- [Flame Retardants results in increased abundance of 2,2',4,4'-tetrabromodiphenyl ether] which results in decreased expression of CCN4 mRNA (PMID 38995820)
- [Flame Retardants results in increased abundance of 2,2',4,4'-tetrabromodiphenyl ether] which results in decreased expression of CD248 mRNA (PMID 38995820)
- Dietary Fats promotes the reaction [2,2',4,4'-tetrabromodiphenyl ether results in increased expression of CD36 mRNA] (PMID 29523931)
- ESR1 gene mutant form inhibits the reaction [2,2',4,4'-tetrabromodiphenyl ether results in decreased expression of CD36 mRNA] (PMID 29112739)
- [Flame Retardants results in increased abundance of 2,2',4,4'-tetrabromodiphenyl ether] which results in decreased expression of CDC42EP1 mRNA (PMID 38995820)
- [Flame Retardants results in increased abundance of 2,2',4,4'-tetrabromodiphenyl ether] which results in decreased expression of CDC42EP2 mRNA (PMID 38995820)
- [Flame Retardants results in increased abundance of 2,2',4,4'-tetrabromodiphenyl ether] which results in decreased expression of CDH26 mRNA (PMID 38995820)
- [Flame Retardants results in increased abundance of 2,2',4,4'-tetrabromodiphenyl ether] which affects the expression of CDKN1A protein (PMID 38995820)
- [Flame Retardants results in increased abundance of 2,2',4,4'-tetrabromodiphenyl ether] which results in increased expression of CDT1 mRNA (PMID 38995820)
- [Flame Retardants results in increased abundance of 2,2',4,4'-tetrabromodiphenyl ether] which results in increased expression of CHMP2B mRNA (PMID 38995820)
- [Flame Retardants results in increased abundance of 2,2',4,4'-tetrabromodiphenyl ether] which results in decreased expression of CKAP4 mRNA (PMID 38995820)
- [Flame Retardants results in increased abundance of 2,2',4,4'-tetrabromodiphenyl ether] which results in increased expression of CLBA1 mRNA (PMID 38995820)
- [Flame Retardants results in increased abundance of 2,2',4,4'-tetrabromodiphenyl ether] which results in increased expression of CLCN7 mRNA (PMID 38995820)
- [Flame Retardants results in increased abundance of 2,2',4,4'-tetrabromodiphenyl ether] which results in increased expression of CLN5 mRNA (PMID 38995820)
- [Flame Retardants results in increased abundance of 2,2',4,4'-tetrabromodiphenyl ether] which results in increased expression of CLTA mRNA (PMID 38995820)
- [Flame Retardants results in increased abundance of 2,2',4,4'-tetrabromodiphenyl ether] which results in increased expression of CMTM3 mRNA (PMID 38995820)
- [Flame Retardants results in increased abundance of 2,2',4,4'-tetrabromodiphenyl ether] which results in increased expression of CNDP2 mRNA (PMID 38995820)
- [Flame Retardants results in increased abundance of 2,2',4,4'-tetrabromodiphenyl ether] which results in decreased expression of CNPY4 mRNA (PMID 38995820)
- [Flame Retardants results in increased abundance of 2,2',4,4'-tetrabromodiphenyl ether] which results in decreased expression of COL1A1 mRNA (PMID 38995820)
- [Flame Retardants results in increased abundance of 2,2',4,4'-tetrabromodiphenyl ether] which results in decreased expression of COL1A2 mRNA (PMID 38995820)
- [Flame Retardants results in increased abundance of 2,2',4,4'-tetrabromodiphenyl ether] which results in decreased expression of COL3A1 mRNA (PMID 38995820)
- [Flame Retardants results in increased abundance of 2,2',4,4'-tetrabromodiphenyl ether] which results in decreased expression of COL5A1 mRNA (PMID 38995820)
- [Flame Retardants results in increased abundance of 2,2',4,4'-tetrabromodiphenyl ether] which results in decreased expression of COL5A2 mRNA (PMID 38995820)
- [Flame Retardants results in increased abundance of 2,2',4,4'-tetrabromodiphenyl ether] which results in decreased expression of COL6A1 mRNA (PMID 38995820)
- [Flame Retardants results in increased abundance of 2,2',4,4'-tetrabromodiphenyl ether] which results in decreased expression of COL6A2 mRNA (PMID 38995820)
- [Flame Retardants results in increased abundance of 2,2',4,4'-tetrabromodiphenyl ether] which results in increased expression of CPEB1 mRNA (PMID 38995820)
- Dietary Fats inhibits the reaction [2,2',4,4'-tetrabromodiphenyl ether results in increased expression of CPT1A mRNA] (PMID 29523931)
- [Flame Retardants results in increased abundance of 2,2',4,4'-tetrabromodiphenyl ether] which results in decreased expression of CSF1 mRNA (PMID 38995820)
- [Flame Retardants results in increased abundance of 2,2',4,4'-tetrabromodiphenyl ether] which results in increased expression of CSTB mRNA (PMID 38995820)
- [Flame Retardants results in increased abundance of 2,2',4,4'-tetrabromodiphenyl ether] which results in increased expression of CTNS mRNA (PMID 38995820)
- [Flame Retardants results in increased abundance of 2,2',4,4'-tetrabromodiphenyl ether] which results in increased expression of CTSB mRNA (PMID 38995820)
- [Flame Retardants results in increased abundance of 2,2',4,4'-tetrabromodiphenyl ether] which results in increased expression of CTSL mRNA (PMID 38995820)
- 2,2',4,4'-tetrabromodiphenyl ether results in decreased expression of and results in decreased activity of CYP11A1 protein (PMID 22867812)
- 2,2',4,4'-tetrabromodiphenyl ether inhibits the reaction [Tetrachlorodibenzodioxin results in increased activity of CYP1A1 protein] (PMID 16601081)
- [Flame Retardants results in increased abundance of 2,2',4,4'-tetrabromodiphenyl ether] which results in increased expression of CYP26B1 mRNA (PMID 38995820)
- 2,2',4,4'-tetrabromodiphenyl ether inhibits the reaction [Dietary Fats results in increased expression of CYP2B10 mRNA] (PMID 29523931)
- Dietary Fats inhibits the reaction [2,2',4,4'-tetrabromodiphenyl ether results in increased expression of CYP2B10 mRNA] (PMID 29523931)
- ESR1 gene mutant form inhibits the reaction [2,2',4,4'-tetrabromodiphenyl ether results in decreased expression of CYP2B10 mRNA] (PMID 29112739)
- NR1I2 protein promotes the reaction [2,2',4,4'-tetrabromodiphenyl ether results in increased expression of CYP2B10 mRNA] (PMID 17324954)
- NR1I3 protein affects the reaction [2,2',4,4'-tetrabromodiphenyl ether results in increased expression of CYP2B10 mRNA] (PMID 24218150)
- ESR1 gene mutant form inhibits the reaction [2,2',4,4'-tetrabromodiphenyl ether results in decreased expression of CYP3A11 mRNA] (PMID 29112739)
- NR1I2 protein promotes the reaction [2,2',4,4'-tetrabromodiphenyl ether results in increased expression of CYP3A11 mRNA] (PMID 17324954)
- [Flame Retardants results in increased abundance of 2,2',4,4'-tetrabromodiphenyl ether] which results in decreased expression of DBN1 mRNA (PMID 38995820)
- [2,2',4,4'-tetrabromodiphenyl ether co-treated with Ceruletide] results in increased expression of DDIT3 protein (PMID 38407484)
- [Flame Retardants results in increased abundance of 2,2',4,4'-tetrabromodiphenyl ether] which results in increased expression of DDIT3 mRNA (PMID 38995820)
- troxerutin inhibits the reaction [2,2',4,4'-tetrabromodiphenyl ether results in increased expression of DDIT3 protein] (PMID 25639565)
- [Flame Retardants results in increased abundance of 2,2',4,4'-tetrabromodiphenyl ether] which results in increased expression of DENND4A mRNA (PMID 38995820)
- 2,2',4,4'-tetrabromodiphenyl ether inhibits the reaction [Thyroxine results in increased expression of DIO1 mRNA] (PMID 27420076)
- 2,2',4,4'-tetrabromodiphenyl ether inhibits the reaction [Triiodothyronine results in increased expression of DIO1 mRNA] (PMID 27420076)
- 2,2',4,4'-tetrabromodiphenyl ether inhibits the reaction [Thyroxine results in decreased expression of DIO2 mRNA] (PMID 27420076)
- [Flame Retardants results in increased abundance of 2,2',4,4'-tetrabromodiphenyl ether] which results in decreased expression of DNAJB4 mRNA (PMID 38995820)
- [Flame Retardants results in increased abundance of 2,2',4,4'-tetrabromodiphenyl ether] which results in increased expression of DNAJB9 mRNA (PMID 38995820)
- [2,2',4,4'-tetrabromodiphenyl ether co-treated with MECP2 gene polymorphism] results in increased expression of DNMT3A mRNA (PMID 22343140)
- [Flame Retardants results in increased abundance of 2,2',4,4'-tetrabromodiphenyl ether] which results in increased expression of DOCK9 mRNA (PMID 38995820)
